Sensory axonal peripheral neuropathy
Key event 1583, AOP-Wiki

Level of organisation: Individual
Upstream events: Impaired axonial transport; Decreased, Neuronal network function in adult brain
Downstream events: Increased Mortality; Decreased, Neuronal network function in adult brain

Part of:
- Microtubule interacting drugs lead to peripheral neuropathy (AOP 279, as adverse outcome)
- Inhibition of AChE and activation of CYP2E1 leading to sensory axonal peripheral neuropathy and mortality (AOP 450, as adverse outcome)
- Neuron defect induced early behavioral change (AOP 471, as key event)

How it works:
The peripheral nervous system (PNS) connects the central nervous system with peripheral tissues and can be divided into the visceral and the somatic nervous system.The somatic nervous system consists of sensory and motor neurons. While the motor neurons control the contraction of skeletal muscles, the sensory neurons receive information from joints, muscles and skin and send it to the CNS. Motor neuron cell bodies lie in the spinal cord but cell bodies of the sensory neurons are located in the dorsal root ganglia (DRG). In contrast to the central nervous system (CNS), the PNS is not protected by the blood-brain-barrier, the skull or the spinal column and is therefore highly vulnerable to toxicants and mechanical damage. [1] However, the PNS neurons exhibits a greater ability of regeneration compared to neurons of the CNS. [2]
Peripheral neuropathies mostly affect sensory neurons in a length-dependent manner and therefore are characterized by a stocking-and-glove distribution of the symptoms. Sensory symptoms occurring upon taxol treatment are for example numbness and paresthesia. [3-6] Reversibility of neuropathy upon discontinuation of treatment is reported. [7]

How it is measured or detected:
- Retrospective study: Patients are interviewed after chemotherapy treatment and symptoms are assessed. [8, 9]
- Abnormal pin perception: Measurement of the distance in centimeters from the tip of the great toe or index finger to a level where normal pin sensation was sensed.
- Abnormalities in vibration and position sensation: Measurement at distal phalanx of the great toe or index finger. [9, 10]
- Reductions in strength of toe extensors, index finger abductors, arm abductors, hip flexors, foot dorsiflexors: Measurement by using the MRC scale and dynamometer [9, 10]
- Nerve conduction studies: Electrophysiological measurement of nerve conduction amplitudes and velocities in sensory neurons [9, 10]
- Quantitative sensory testing of vibratory threshold: Measurement of vibratory latency in seconds between the patient and the examiner in toes and fingers. [9, 10] Automated measurement using e.g. ‘Vibration 2’ (Physitemp Instruments Inc., Clifton NJ) which can be adjusted to different vibration amplitudes and records vibration units. [6]
- Quantitative sensory testing of thermal threshold: Using the Thermal Sensitivity Tester or NTE-2 (Physitemp Instruments Inc., Clifton NJ), the ability to discriminate small temperature differences at the index finger or the great toe can be quantified. [6, 11, 12]
- Sural nerve biopsy: A part of the sural nerve (some millimetres) is removed, fixed and investigated via light or electron microscopy. [13]

References:
1. Benoy V. , d.Y.C., Van Den Bosch L. , Charcot-Marie-Tooth Disease and other peripheral neuropathies, in Young Perspectives for Old Diseases, M.H. G., Editor. 2015, Bentham Science Publishers. p. pp. 269-325.
2. Yiu, G. and Z. He, Glial inhibition of CNS axon regeneration. Nature Reviews Neuroscience, 2006. 7: p. 617.
3. Rowinsky, E.K., et al., Neurotoxicity of Taxol. J Natl Cancer Inst Monogr, 1993(15): p. 107-15.
4. Rowinsky , E.K. and R.C. Donehower Paclitaxel (Taxol). New England Journal of Medicine, 1995. 332(15): p. 1004-1014.
5. Donehower, R.C., et al., Phase I trial of taxol in patients with advanced cancer. Cancer treatment reports, 1987. 71(12): p. 1171-1177.
6. Forsyth, P.a., et al., Prospective study of paclitaxel-induced peripheral neuropathy with quantitative sensory testing. Journal of Neuro-Oncology, 1997. 35(1): p. 47-53.
7. Brown, T., et al., A phase I trial of taxol given by a 6-hour intravenous infusion. Journal of Clinical Oncology, 1991. 9(7): p. 1261-1267.
8. Pignata, S., et al., Residual neurotoxicity in ovarian cancer patients in clinical remission after first-line chemotherapy with carboplatin and paclitaxel: The Multicenter Italian Trial in Ovarian cancer (MITO-4) retrospective study. BMC Cancer, 2006. 6(1): p. 5.
9. Rowinsky, E.K., et al., Sequences of taxol and cisplatin: a phase I and pharmacologic study. Journal of Clinical Oncology, 1991. 9(9): p. 1692-1703.
10. Chaudhry, V., et al., Peripheral neuropathy from taxol and cisplatin combination chemotherapy: Clinical and electrophysiological studies. Annals of Neurology, 1994. 35(3): p. 304-311.
11. Arezzo, J.C., H.H. Schaumburg, and C. Laudadio, Thermal Sensitivity Tester: Device for Quantitative Assessment of Thermal Sense in Diabetic Neuropathy. Diabetes, 1986. 35(5): p. 590-592.
12. Wiernik, P.H., et al., Phase I Clinical and Pharmacokinetic Study of Taxol. Cancer Research, 1987. 47(9): p. 2486-2493.
13. Behse, F., F. Buchthal, and F. Carlsen, Nerve biopsy and conduction studies in diabetic neuropathy. Journal of Neurology, Neurosurgery, and Psychiatry, 1977. 40(11): p. 1072-1082.